RHEA:57232: methylglyoxal + GDP = N(2)-(1-hydroxy-2-oxopropyl)-GDP

Left side:
- methylglyoxal: CHEBI:17158; formula C3H4O2, charge 0; SMILES CC(=O)C=O
- GDP [GDP(3−)]: CHEBI:58189; formula C10H12N5O11P2, charge -3; SMILES Nc1nc2c(ncn2[C@@H]2O[C@H](COP(=O)([O-])OP(=O)([O-])[O-])[C@@H](O)[C@H]2O)c(=O)[nH]1
Right side:
- N(2)-(1-hydroxy-2-oxopropyl)-GDP [N2-(1-hydroxy-2-oxopropyl)-GDP(3−)]: CHEBI:141573; formula C13H16N5O13P2, charge -3; SMILES CC(=O)C(O)Nc1nc2c(ncn2[C@@H]2O[C@H](COP(=O)([O-])OP(=O)([O-])[O-])[C@@H](O)[C@H]2O)c(=O)[nH]1
Reaction SMILES (left to right): [H]C(=O)C(C)=O.NC1=NC2=C(N=CN2[C@@H]2O[C@H](COP(=O)([O-])OP(=O)([O-])[O-])[C@@H](O)[C@H]2O)C(=O)N1>>CC(=O)C(O)N/C1=N/C2=C(N=CN2[C@@H]2O[C@H](COP(=O)([O-])OP(=O)([O-])[O-])[C@@H](O)[C@H]2O)C(=O)N1
Status: approved, chemically balanced.
Comment: This reaction can occur spontaneously.

Literature: PMID:23334546, PMID:28596309, PMID:18533367
